Pathway figure: Bta-Let-7d Modulation of Oxidative Stress Induced by Potassium Permanganate in Bovine Endometrial Cells via IGF1R/PI3K/AKT Signaling Pathway
Paper: Bta-Let-7d Modulation of Oxidative Stress Induced by Potassium Permanganate in Bovine Endometrial Cells via IGF1R/PI3K/AKT Signaling Pathway. Wenjing Liu, et al. Antioxidants (Basel). 2025 Apr;14(4). PMC12024087, F9
Text mining of the figure suggests these Homo sapiens genes: IGF1R, BAX, MTOR, BCL2

Caption: Schematic of IGF1R/PI3K/AKT pathway inhibition in potassium permanganate-induced endometrial oxidative stress
